Ortholog: nuclear receptor, other families, insect
KEGG ortholog K08709

Functional classification:
- KEGG Orthology (KO) > Not Included in Pathway or Brite > Unclassified: signaling and cellular processes > Signaling proteins

Genes in model organisms:
- Drosophila melanogaster (fruit fly): 3R:<6349243..>6350512 Hr83
- Caenorhabditis elegans (nematode): nhr-239
